Ligand: Clec2d
Organism: Mus musculus
Protein name: C-type lectin domain family 2 member D

Receptors in cell-cell communication lists:
- Klrb1b (Killer cell lectin-like receptor subfamily B member 1B allele A): listed by CellChatDB v2, CellTalkDB, ConnectomeDB2025, OmniPath ligrecextra; CLEC signalling; cell-cell contact; PMID 24223577, 25681346, 16751398, 14990792, 12858173, 29721382, 36028489, 26147876
- Klrb1 (Killer cell lectin-like receptor subfamily B member 1): listed by CellChatDB v2, OmniPath ligrecextra; CLEC signalling; cell-cell contact; PMID 24223577, 29721382, 14990792, 36028489, 26147876, 12858173
- Klrb1f (Killer cell lectin-like receptor subfamily B member 1F): listed by CellChatDB v2, OmniPath ligrecextra; CLEC signalling; cell-cell contact; PMID 24223577, 29721382, 14990792, 36028489, 26147876, 12858173
- A0A0N4SUJ4: listed by OmniPath ligrecextra; PMID 24223577, 29721382, 14990792, 36028489, 26147876, 12858173
- G3UZI0: listed by OmniPath ligrecextra; PMID 24223577, 29721382, 14990792, 36028489, 26147876, 12858173
- Klrb1a (Killer cell lectin-like receptor subfamily B member 1A): listed by CellChatDB v2; CLEC signalling; cell-cell contact; PMID 24223577
- Klrb1c (Killer cell lectin-like receptor subfamily B member 1C): listed by CellChatDB v2; CLEC signalling; cell-cell contact; PMID 24223577